STP2 (SGD:S000001048)
GO-CAM causal activity model. Organism: Saccharomyces cerevisiae S288C.

Annotated activities:
- STP2 has DNA-binding transcription activator activity, RNA polymerase II-specific [PMID 19906648]
- STP2 has RNA polymerase II cis-regulatory region sequence-specific DNA binding [PMID 11212916]
- STP2 acts in positive regulation of transcription by RNA polymerase II [PMID 10648791]
- STP2 has zinc ion binding [PMID 30358795]
Other statements:
- STP2 (located in cytoplasm) [PMID 21127045]
- STP2 (located in nucleus) [PMID 21127045]